berberrubine
Mus musculus, Comparative Toxicogenomics Database, MeSH C115958

Interactions in context:
- berberrubine inhibits the reaction [[Dextran Sulfate co-treated with Azoxymethane] results in increased expression of MKI67 protein] (PMID 37871880)
